hesperetin
Chlorocebus aethiops, Comparative Toxicogenomics Database, MeSH C013015

Effects on cell and tissue processes:
- hesperetin inhibits the reaction [Shiga Toxin 1 results in decreased cellular metabolic process], in Vero Cells (PMID 36535555)
- hesperetin inhibits the reaction [Shiga Toxin 2 results in decreased cellular metabolic process], in Vero Cells (PMID 36535555)
